# C1b-C1c:*-C6a:C1c+N1a-C1c+N1a
KEGG reaction class RC00517 (atom-type changes at the reaction centre, the different atoms and the matched atoms)

Substrate-product pairs
L-Valine / 2-Methylpropanamine
3-Hydroxy-L-glutamate / 4-Amino-3-hydroxybutanoate
D-1-Aminopropan-2-ol O-phosphate / L-Threonine O-3-phosphate
4-Hydroxy-L-threonine / 3-Aminopropane-1,2-diol
C20913 / C20914

Reactions
L-Valine <=> 2-Methylpropanamine + CO2 (R01437)
3-Hydroxy-L-glutamate <=> 4-Amino-3-hydroxybutanoate + CO2 (R04135)
4-Hydroxy-L-threonine <=> 3-Aminopropane-1,2-diol + CO2 (R05087)
L-Threonine O-3-phosphate <=> D-1-Aminopropan-2-ol O-phosphate + CO2 (R06530)
C20913 <=> C20914 + CO2 (R10887)

Pathways
Monobactam biosynthesis (rn00261)
Porphyrin metabolism (rn00860)
Metabolic pathways (rn01100)
Biosynthesis of secondary metabolites (rn01110)

Orthologs
threonine-phosphate decarboxylase [EC:4.1.1.81] (K04720)
decarboxylase [EC:4.1.1.-] (K19108)
